Pathway figure: Conservation of host cells and pathogen categories in zebrafish and mammalian infection by eukaryotes
Paper: Utilization of zebrafish for intravital study of eukaryotic pathogen–host interactions. Remi L. Gratacap, et al. Dev Comp Immunol. ;46(1):108-115. PMC4028364, Fig. 1
Candidate Homo sapiens genes, from OCR of the figure and alias matching: STAT6, IL1B, TNF, CXCL8

Caption: Conservation of host cells and pathogen categories in zebrafish and mammalian infection by eukaryotes. The zebrafish is naturally infected by fungi, protozoans (microsporidian or dinoflagellate) and metazoans (myxozoan, cestodes or nematodes). In order to defend itself against pathogens, zebrafish use pathways conserved with mammals, with receptors such as TLRs or CLRs () as well as signaling pathways and molecules such as those involved in myelopoesis (), proinflammatory cytokines (), Th17 () and Th2 type-cytokines (; ) found in both fish and mammals. The cells participating in the immune response are also similar, with chemotaxis of both neutrophils and macrophages to sites of fungal infection () and activation of the NF-κB pathway in epithelial cells in response to the presence of fungi. Dendritic cells (), eosinophils (), and mast cells () are present in the juvenile zebrafish and eosinophils are able to respond to the presence of helminth secretory products (). In the adult zebrafish, B and T cells promote a specific adaptive immune response ().
